Prelid3a (MGI:MGI:2442865)
GO-CAM causal activity model. Organism: Mus musculus.

Other statements:
- Prelid3a (located in mitochondrion) [PMID 18614015]